Reaction: H(+) [side 1] + ADP [side 1] + alpha-cyclodextrin [side 1] + phosphate [side 1] = ATP [side 1] + alpha-cyclodextrin [side 2] + H2O [side 1]
Mass and charge balanced. Transport between compartments.

The same reaction in each source database:
- ModelSEED: H2O [inside] + ATP [inside] + a-cyclodextrin [outside] = ADP [inside] + Phosphate [inside] + H+ [inside] + a-cyclodextrin [inside]

Names: TRANS-RXNAVI-26732.ce.brachyexp.CPD-3782_CPD-3782

Source identifiers: ModelSEED rxn29753
MetaNetX MNXR178973
